Pathway: chorismate biosynthesis
Organism: Cupriavidus metallidurans (strain ATCC 43123 / DSM 2839 / NBRC 102507 / CH34) (Ralstonia metallidurans)

Class: Metabolic intermediate biosynthesis

Sub-pathway: chorismate from D-erythrose 4-phosphate and phosphoenolpyruvate
Step 2 of 7: 3-dehydroquinate synthase, gene aroB (Rmet_3266), UniProt Q1LI88, EC 4.2.3.4
  7-phospho-2-dehydro-3-deoxy-D-arabino-heptonate = 3-dehydroquinate + phosphate [RHEA:21968]
  Cofactors: Co(2+), Zn(2+), NAD(+)
  Location: Cytoplasm
  Function: Catalyzes the conversion of 3-deoxy-D-arabino-heptulosonate 7-phosphate (DAHP) to dehydroquinate (DHQ).
  Evidence for the pathway: by sequence model
Step 7 of 7: Chorismate synthase, gene aroC (Rmet_1138), UniProt Q1LPA2, EC 4.2.3.5
  5-O-(1-carboxyvinyl)-3-phosphoshikimate = chorismate + phosphate [RHEA:21020]
  Cofactors: FMNH2
  Function: Catalyzes the anti-1,4-elimination of the C-3 phosphate and the C-6 proR hydrogen from 5-enolpyruvylshikimate-3-phosphate (EPSP) to yield chorismate, which is the branch point compound that serves as the starting substrate for the three terminal pathways of aromatic amino acid biosynthesis. This reaction introduces a second double bond into the aromatic ring system.
  Evidence for the pathway: by sequence model
